Reaction: butanal + NADP(+) + CoA = butanoyl-CoA + H(+) + NADPH
Mass and charge balanced.
Compounds:
- butanal (MNXM1017; chebi:15743), C4H8O, charge 0, SMILES CCCC=O
- NADP(+) (MNXM5; chebi:58349), C21H25N7O17P3, charge -3, SMILES NC(=O)C1=CC=C[N+]([C@@H]2O[C@H](COP(=O)([O-])OP(=O)([O-])OC[C@H]3O[C@@H](N4C=NC5=C4N=CN=C5N)[C@H](OP(=O)([O-])[O-])[C@@H]3O)[C@@H](O)[C@H]2O)=C1
- CoA (MNXM727276; chebi:57287), C21H32N7O16P3S, charge -4, SMILES CC(C)(COP(=O)([O-])OP(=O)([O-])OC[C@H]1O[C@@H](N2C=NC3=C2N=CN=C3N)[C@H](O)[C@@H]1OP(=O)([O-])[O-])[C@@H](O)C(=O)NCCC(=O)NCCS
- butanoyl-CoA (MNXM1104300; chebi:57371), C25H38N7O17P3S, charge -4, SMILES CCCC(=O)SCCNC(=O)CCNC(=O)[C@H](O)C(C)(C)COP(=O)([O-])OP(=O)([O-])OC[C@H]1O[C@@H](N2C=NC3=C2N=CN=C3N)[C@H](O)[C@@H]1OP(=O)([O-])[O-]
- H(+) (MNXM1; mnx:PROTON), H, charge 1, SMILES [H+]
- NADPH (MNXM738702; chebi:57783), C21H26N7O17P3, charge -4, SMILES NC(=O)C1=CN([C@@H]2O[C@H](COP(=O)([O-])OP(=O)([O-])OC[C@H]3O[C@@H](N4C=NC5=C4N=CN=C5N)[C@H](OP(=O)([O-])[O-])[C@@H]3O)[C@@H](O)[C@H]2O)C=CC1

The same reaction in each source database:
- BiGG: Butanal C4H8O + Coenzyme A + Nicotinamide adenine dinucleotide phosphate = Butanoyl-CoA + H+ + Nicotinamide adenine dinucleotide phosphate - reduced
- KEGG: Butanal + CoA + NADP+ <=> Butanoyl-CoA + NADPH + H+
- Rhea: butanal + NADP(+) + CoA = butanoyl-CoA + NADPH + H(+)
- SABIO-RK: NADP+ + Coenzyme A + Butanal = H+ + NADPH + Butanoyl-CoA
- ModelSEED: NADP + CoA + Butanal = NADPH + H+ + Butyryl-CoA

Names: butanal:NADP+ oxidoreductase (CoA-acylating); R01173; butanal dehydrogenase; butanal:NAD(P)+ oxidoreductase (CoA-acylating); acetaldehyde dehydrogenase (acetylating)
EC numbers: 1.2.1.10 (acetaldehyde dehydrogenase (acetylating)); 1.2.1.57 (butanal dehydrogenase)
Source identifiers: BiGG BNOCA, KEGG R01173, Rhea 22972, SABIO-RK 1410, ModelSEED rxn00870
MetaNetX MNXR147171
